MCM6
Organism: Homo sapiens
Identifier: Q14566
Protein name: DNA replication licensing factor MCM6

Regulation collected from pathway and interaction resources:
CDC7 (Cell division cycle 7-related protein kinase) activates MCM6 [ACSN, HINT, Wang; PMID 15279786, 17018296, 17102137, 17116885, 17296725, 17303408, 17582221, 17660363, 18590585, 19793801, 7575488, 10846177, 22540012]
DBF4 (Protein DBF4 homolog A) activates MCM6 [ACSN, HINT, Wang; PMID 15279786, 17018296, 17102137, 17116885, 17296725, 17303408, 17582221, 17660363, 18590585, 19793801, 7575488, 10846177, 22540012]
CCNA1 (Cyclin-A1) acts on MCM6 [ACSN, HPRD, Lit-BM-17, SPIKE; PMID 15279786, 17102137, 17116885, 17296725, 17303408, 17582221, 17660363, 18590585, 19793801, 7575488, 15232106, 16189514]
ATM (Serine-protein kinase ATM) acts on MCM6 [SPIKE; PMID 17525332, 20068231]
ATR (Serine/threonine-protein kinase ATR) activates MCM6 [SIGNOR, SPIKE; PMID 21070963, 20068231]
E2F3 (Transcription factor E2F3) activates MCM6 [ACSN, SPIKE; PMID 11799067, 18319725]
E2F4 (Transcription factor E2F4) activates MCM6 [ACSN, SPIKE; PMID 11799067, 18319725]
MYCN (N-myc proto-oncogene protein) activates MCM6 [SPIKE; PMID 17826980]
PRKDC (DNA-dependent protein kinase catalytic subunit) acts on MCM6 [SPIKE; PMID 20068231]
AR (Androgen receptor) regulates transcription of MCM6 [HTRIdb; PMID 20610535]
E2F1 (Transcription factor E2F1) induces transcription of MCM6 [ARACNe-GTEx, JASPAR, TFactS, DoRothEA confidence A; PMID 10327050]
E2F2 (Transcription factor E2F2) induces transcription of MCM6 [ARACNe-GTEx, HOCOMOCO, TFactS, DoRothEA confidence A; PMID 10327050]
E2F3 (Transcription factor E2F3) induces transcription of MCM6 [ARACNe-GTEx, JASPAR, TFactS, DoRothEA confidence A; PMID 10327050]
MYCN (N-myc proto-oncogene protein) induces transcription of MCM6 [DoRothEA-A, HTRI, HTRIdb, TRRUST, DoRothEA confidence A; PMID 17826980]
NOTCH1 (Neurogenic locus notch homolog protein 1) represses transcription of MCM6 [TFactS; PMID 15976316]
Transcription factors without a cited paper, each regulates transcription of MCM6: E2F4 [PAZAR, RegNetwork, TRED, DoRothEA confidence A]
Binding partners, no direction known: C2CD6 [HPRD, SPIKE; PMID 16189514]; CDC45 [DIP, HINT, Wang; PMID 19805216]; CDT1 [BioGRID, HINT, HPRD, IntAct, Lit-BM-17; PMID 22140117, 12192004, 20202939, 21099365, 26496610, 18162579, 18184650]; GMNN [HPRD, Lit-BM-17, SPIKE; PMID 15232106, 16189514]; IL36RN [HPRD, SPIKE; PMID 16189514]; ING5 [HINT, HPRD, SPIKE; PMID 33961781, 16189514]; MCM10 [HINT, HPRD, IntAct, Lit-BM-17, SPIKE; PMID 26496610, 35271311, 11095689, 15232106, 16189514, 25416956, 26186194]; MCM2 [HINT, HPRD, IntAct, Lit-BM-17, SPIKE, Wang; PMID 12694531, 15236977, 16899510, 17296731, 22540012, 26167883, 26496610, 32453425, 33961781, 34694004, 34700328, 36608662, 37506699, 16189514, 20211142, 25416956, 10567526, 12207017]; MCM3 [HINT, HPRD, IntAct, Lit-BM-17, SPIKE, Wang; PMID 26496610, 33961781, 12614612, 15232106, 16189514]; MCM4 [HINT, HPRD, SPIKE, Wang; PMID 12364596, 12694531, 15236977, 16902406, 17296731, 26496610, 32453425, 34694004, 34700328, 36608662, 37506699, 12614612, 17145710]; MCM5 [HINT, Wang; PMID 36608662]; MCM6 [HINT, HPRD, Lit-BM-17; PMID 11095689, 12694531, 15236977, 36608662, 16189514, 15232106]; MCM7 [HINT, HPRD, IntAct, SPIKE, Wang; PMID 12694531, 16438930, 17296731, 23764002, 26496610, 34694004, 36608662, 12614612, 17145710]; MCMBP [HINT, InnateDB, IntAct; PMID 17296731, 22540012, 24299456]; MLLT3 [HPRD, SPIKE; PMID 16189514]; ORC2 [HPRD, Wang; PMID 12614612]; ORC6 [HPRD, Lit-BM-17, SPIKE, Wang; PMID 15232106, 17145710]; PSMA1 [HPRD, SPIKE; PMID 16189514, 16713569]; SCNM1 [HPRD, SPIKE; PMID 16189514]; SMC1A [HPRD, SPIKE; PMID 16438930, 17145710]; SSRP1 [HINT, IntAct, SPIKE; PMID 16902406, 35271311]; UBE3A [HINT, IntAct; PMID 29426014, 32545848, 21653829]

Intercellular roles and location: intracellular